Curated chemical-gene interactions, Comparative Toxicogenomics Database
Organism: Homo sapiens

The compound results in decreased activity of protein:
- RARB, RARG (PMID 35483669)

The compound results in increased expression of mRNA:
- RARB (PMID 35483669)

The compound results in increased activity of protein:
- RARG (PMID 30639747)

Interactions in context:
- the compound inhibits the reaction [Tretinoin results in increased expression of CYP26B1 mRNA] (PMID 35483669)
- the compound inhibits the reaction [Tretinoin results in increased expression of RARB mRNA] (PMID 25725299)
- the compound promotes the reaction [Bexarotene results in increased expression of RARB mRNA] (PMID 35483669)
- the compound inhibits the reaction [Tretinoin results in increased expression of RARG mRNA] (PMID 25725299)

Effects on cell and tissue processes:
- the compound affects cellular component organization, in Bone and Bones, Cell Line, Tumor (PMID 35483669)
- the compound inhibits the reaction [4-(2-(5,6,7,8-tetrahydro-5,5,8,8-tetramethyl-2-naphthalenyl)-1-propenyl)benzoic acid affects cellular component organization], in Bone and Bones, Cell Line, Tumor (PMID 35483669)
- the compound inhibits the reaction [Am 580 affects cellular component organization], in Bone and Bones, Cell Line, Tumor (PMID 35483669)
- the compound inhibits the reaction [Tretinoin affects cellular component organization], in Bone and Bones, Cell Line, Tumor (PMID 35483669)
- the compound results in increased negative regulation of cell population proliferation, in Bone and Bones, Cell Line, Tumor (PMID 35483669)
- [the compound results in increased activity of RARG protein] which results in increased positive regulation of DNA-templated transcription, in COS Cells (PMID 30639747)

Compound: CD2665 (MeSH C000597561)
